cucurbitacin B
Homo sapiens, Comparative Toxicogenomics Database, MeSH C041246

Cucurbitacin B results in increased expression of mRNA:
- BAD, BAK1, BAX, BCL2L11 (PMID 26183715)

Cucurbitacin B results in increased expression of protein:
- BAK1, BAX, CDKN1B (PMID 26183715)

Cucurbitacin B results in decreased expression of mRNA:
- BCL2, BCL2L1, CCND1 (PMID 26183715)

Cucurbitacin B results in decreased expression of protein:
- BCL2, CCND1 (PMID 26183715)

Cucurbitacin B results in increased cleavage of protein:
- CASP3 (PMID 26183715)

Cucurbitacin B results in decreased phosphorylation of protein:
- STAT3 (PMID 26183715)

Interactions in context:
- [cucurbitacin B co-treated with Gefitinib] results in increased expression of BAD mRNA (PMID 26183715)
- [cucurbitacin B co-treated with Gefitinib] results in increased expression of BAK1 mRNA (PMID 26183715)
- [cucurbitacin B co-treated with Gefitinib] results in increased expression of BAK1 protein (PMID 26183715)
- [cucurbitacin B co-treated with Gefitinib] results in increased expression of BAX mRNA (PMID 26183715)
- [cucurbitacin B co-treated with Gefitinib] results in increased expression of BAX protein (PMID 26183715)
- [cucurbitacin B co-treated with Gefitinib] results in decreased expression of BCL2 mRNA (PMID 26183715)
- [cucurbitacin B co-treated with Gefitinib] results in decreased expression of BCL2 protein (PMID 26183715)
- [cucurbitacin B co-treated with Gefitinib] results in decreased expression of BCL2L1 mRNA (PMID 26183715)
- [cucurbitacin B co-treated with Gefitinib] results in increased expression of BCL2L11 mRNA (PMID 26183715)
- [cucurbitacin B co-treated with Gefitinib] results in increased cleavage of CASP3 protein (PMID 26183715)
- [cucurbitacin B co-treated with Gefitinib] results in decreased expression of CCND1 mRNA (PMID 26183715)
- [cucurbitacin B co-treated with Gefitinib] results in decreased expression of CCND1 protein (PMID 26183715)
- [cucurbitacin B co-treated with Gefitinib] results in increased expression of CDKN1B protein (PMID 26183715)
- [cucurbitacin B co-treated with Gefitinib] results in decreased phosphorylation of EGFR protein (PMID 26183715)
- cucurbitacin B inhibits the reaction [Lithocholic Acid results in increased expression of GOT1 protein] (PMID 38104874)
- cucurbitacin B inhibits the reaction [Lithocholic Acid results in increased expression of GPT protein] (PMID 38104874)
- cucurbitacin B inhibits the reaction [Lithocholic Acid results in increased expression of HIF1A mRNA] (PMID 38104874)
- cucurbitacin B inhibits the reaction [Lithocholic Acid results in increased expression of HIF1A protein] (PMID 38104874)
- cucurbitacin B inhibits the reaction [Lithocholic Acid results in increased expression of IL1B mRNA] (PMID 38104874)
- cucurbitacin B inhibits the reaction [Lithocholic Acid results in increased expression of IL6 mRNA] (PMID 38104874)
- cucurbitacin B inhibits the reaction [Lithocholic Acid results in increased expression of IL6 protein] (PMID 38104874)
- [cucurbitacin B co-treated with Gefitinib] results in decreased phosphorylation of STAT3 protein (PMID 26183715)
- cucurbitacin B inhibits the reaction [Lithocholic Acid results in increased expression of and results in increased phosphorylation of STAT3 mRNA] (PMID 38104874)
- cucurbitacin B inhibits the reaction [Lithocholic Acid results in increased expression of TNF mRNA] (PMID 38104874)
- cucurbitacin B inhibits the reaction [Lithocholic Acid results in increased expression of TNF protein] (PMID 38104874)

Effects on cell and tissue processes:
- [cucurbitacin B co-treated with Gefitinib] results in increased cell death, in HT29 Cells (PMID 26183715)
- [cucurbitacin B co-treated with Gefitinib] results in increased cell death, in HCT116 Cells (PMID 26183715)
- cucurbitacin B results in increased cell death, in HT29 Cells (PMID 26183715)
- cucurbitacin B results in increased cell death, in HCT116 Cells (PMID 26183715)
- [cucurbitacin B co-treated with Gefitinib] results in decreased cell population proliferation, in HT29 Cells (PMID 26183715)
- [cucurbitacin B co-treated with Gefitinib] results in decreased cell population proliferation, in HCT116 Cells (PMID 26183715)
- cucurbitacin B results in decreased cell population proliferation, in HT29 Cells (PMID 26183715)
- cucurbitacin B results in decreased cell population proliferation, in HCT116 Cells (PMID 26183715)
- cucurbitacin B results in decreased cellular metabolic process, in HT29 Cells (PMID 26183715)
- cucurbitacin B results in decreased cellular metabolic process, in HCT116 Cells (PMID 26183715)
- [Gefitinib co-treated with cucurbitacin B] results in decreased cellular metabolic process, in HT29 Cells (PMID 26183715)
- [Gefitinib co-treated with cucurbitacin B] results in decreased cellular metabolic process, in HCT116 Cells (PMID 26183715)
- [cucurbitacin B co-treated with Gefitinib] results in increased DNA catabolic process, endonucleolytic, in HT29 Cells (PMID 26183715)
- [cucurbitacin B co-treated with Gefitinib] results in increased DNA catabolic process, endonucleolytic, in HCT116 Cells (PMID 26183715)
- cucurbitacin B results in increased DNA catabolic process, endonucleolytic, in HT29 Cells (PMID 26183715)
- cucurbitacin B results in increased DNA catabolic process, endonucleolytic, in HCT116 Cells (PMID 26183715)
